hexacosanoyl-CoA + glycine = N-hexacosanoylglycine + CoA + H(+)
Rhea reaction RHEA:49772

Left side:
- hexacosanoyl-CoA [hexacosanoyl-CoA(4−)]: CHEBI:64868; formula C47H82N7O17P3S, charge -4; SMILES CCCCCCCCCCCCCCCCCCCCCCCCCC(=O)SCCNC(=O)CCNC(=O)[C@H](O)C(C)(C)COP(=O)([O-])OP(=O)([O-])OC[C@H]1O[C@@H](n2cnc3c(N)ncnc32)[C@H](O)[C@@H]1OP(=O)([O-])[O-]
- glycine [glycine zwitterion]: CHEBI:57305; formula C2H5NO2, charge 0; SMILES [NH3+]CC(=O)[O-]
Right side:
- N-hexacosanoylglycine [N-hexacosanoylglycinate]: CHEBI:87414; formula C28H54NO3, charge -1; SMILES CCCCCCCCCCCCCCCCCCCCCCCCCC(=O)NCC(=O)[O-]
- CoA [coenzyme A(4−)]: CHEBI:57287; formula C21H32N7O16P3S, charge -4; SMILES CC(C)(COP(=O)([O-])OP(=O)([O-])OC[C@H]1O[C@@H](n2cnc3c(N)ncnc32)[C@H](O)[C@@H]1OP(=O)([O-])[O-])[C@@H](O)C(=O)NCCC(=O)NCCS
- H(+) [hydron]: CHEBI:15378; formula H, charge 1; SMILES [H+]
Reaction SMILES (left to right): CCCCCCCCCCCCCCCCCCCCCCCCCC(=O)SCCNC(=O)CCNC(=O)[C@H](O)C(C)(C)COP(=O)([O-])OP(=O)([O-])OC[C@H]1O[C@@H](N2C=NC3=C2N=CN=C3N)[C@H](O)[C@@H]1OP(=O)([O-])[O-].[NH3+]CC(=O)[O-]>>CCCCCCCCCCCCCCCCCCCCCCCCCC(=O)NCC(=O)[O-].CC(C)(COP(=O)([O-])OP(=O)([O-])OC[C@H]1O[C@@H](N2C=NC3=C2N=CN=C3N)[C@H](O)[C@@H]1OP(=O)([O-])[O-])[C@@H](O)C(=O)NCCC(=O)NCCS.[H+]
Status: approved, chemically balanced.
Gene Ontology function: GO:0047961 glycine N-acyltransferase activity
Specific form of: a fatty acyl-CoA + glycine = an N-(fatty acyl)-glycine + CoA + H(+) (RHEA:64244)

Enzymes curated in Swiss-Prot (3 proteins, 3 organisms):
- Homo sapiens (Human): BAAT, Bile acid-CoA:amino acid N-acyltransferase (Q14032; physiological direction left-to-right; experimental; PMID:12810727)
- Mus musculus (Mouse): Baat, Bile acid-CoA:amino acid N-acyltransferase (Q91X34; physiological direction left-to-right; by similarity)
- Rattus norvegicus (Rat): Baat, Bile acid-CoA:amino acid N-acyltransferase (Q63276; physiological direction left-to-right; by similarity)

Literature: PMID:12810727
